Relationship between mechanical loading and sclerostin expression
Sclerostin Modulation Holds Promise for Dental Indications. Mohamed G. Hassan, et al. Healthcare (Basel). 2018 Dec;6(4):134. PMC6316148, F2

Relationship between mechanical loading and sclerostin expression. Mechanical loading upregulates sclerostin expression, leading to an inhibition of canonical Wnt signaling and exaggerate bone loss by upregulating osteoclastogenesis through the RANKL pathway.

Candidate Homo sapiens genes, from OCR of the figure and alias matching: LRP6, LRP5, SOST
